Glutathione Disulfide
Salmo salar, Comparative Toxicogenomics Database, MeSH D019803

Effects on cell and tissue processes:
- [Dichlorodiphenyl Dichloroethylene affects regulation of cellular amino acid metabolic process] which results in increased abundance of Glutathione Disulfide, in Hepatocytes, Cells, Cultured (PMID 29148584)
